Pathway figure: Proteomic and Phosphoproteomic Changes of MAPK-Related Inflammatory Response in an Animal Model of Neuropathic Pain by Differential Target Multiplexed SCS and Low-Rate SCS
Paper: Proteomic and Phosphoproteomic Changes of MAPK-Related Inflammatory Response in an Animal Model of Neuropathic Pain by Differential Target Multiplexed SCS and Low-Rate SCS. David L Cedeño, et al. J Pain Res. 2022;15:895-907. PMC8983055, F3
Possible Homo sapiens genes, matched automatically to the figure's text: CNTF, CNTFR, A2M, AHSG, AIFM3, AIFM1, CHI3L1, ILF3, VIM, NRG1, LBP, CFH, CS, TLR4, C3, HMGB1, HMGB2, CRP, ORM1, STAT3, APOE, SORL1

Caption: Illustrations summarizing changes in expression of proteins involved in the NFκB signaling pathway and neuroinflammation by (A) DTMP or (B) LR-SCS. Up-Reg: up regulation. Down-Reg: down regulation.
